Pathway figure: Temperature effect on water dynamics in tetramer phosphofructokinase matrix and the super-arrhenius respiration rate
Paper: Temperature effect on water dynamics in tetramer phosphofructokinase matrix and the super-arrhenius respiration rate. Hsiao-Ching Yang, et al. Sci Rep. 2021;11:383. PMC7801438, F2

Caption: Cellular respiration is a metabolic pathway consisting of two major locations, in the cellular cytoplasm for glycolysis and in mitochondria, which produce ATP, in which the “committed” step of glycolysis at pacemaker PFK-1 activity is modulated by allosteric activators, including ADP, F6P, and phosphate (Pi), as well as those inactivators of citrate, fatty acids, and ATP. In the whole reaction, water is necessary. There are water channels (shaded yellow) in the protein to regulate the distribution of water.
